A drug

## Properties
* Formula: C13H24N2O2
* Exact mass: 240.1838
* Mol weight: 240.34

## Efficacy
* Respiratory stimulant

The drug described above: Cropropamide (BAN)
KEGG drug D07754

## Comment
* Component of Micoren (TN)

## Cross-references
* CAS: 633-47-6
* PubChem: 51092046
* LigandBox: D07754
* J-GLOBAL: J6.903E
